PAX6 (Homo sapiens): relations recorded in Comparative Toxicogenomics Database
Pathway Commons computed the links between genes from records about chemicals. Many just mean that two genes share a chemical or a treatment in the cited papers.

PAX6 has its expression controlled by FGF2 [PMID 32733202]; NOG [PMID 27188386].
PAX6 has its state changed by AQP7 [PMID 11972053, 32406909]; AQP9 [PMID 11972053, 19341753, 32406909]; AS3MT [PMID 28537708, 32406909]; CTSL [PMID 23968587, 32406909]; GSTO1 [PMID 16930657, 32406909]; PNP [PMID 12928150, 19248796, 32406909]; SLCO1B1 [PMID 16479312, 32406909].
PAX6 is affected by (S)-colchicine [PMID 32949729]; 2,2',4,4'-Tetrabromodiphenyl ether [PMID 31173147, 31326446]; 4,4'-sulfonyldiphenol [PMID 31601247]; 4-hydroxyphenyl retinamide [PMID 17110918]; 5-aza-2'-deoxycytidine [PMID 16367923]; 5-fluorouracil [PMID 30518710]; 9-cis-retinoic acid [PMID 36805303]; Aflatoxin B2 alpha [PMID 30157460]; Aroclor 1254 [PMID 16934159]; CHIR 99021 [PMID 31711903]; CHIR-98014 [PMID 22723015]; DDT [PMID 32949729]; Delta(9)-tetrahydrocannabinol [PMID 32733202]; Glyphosate [PMID 35485992]; N(alpha)-methyl-L-tryptophan [PMID 31054353]; S-(1,2-dichlorovinyl)-L-cysteine [PMID 35811015]; Tetrachlorobisphenol A [PMID 31326446]; U0126 [PMID 28112198]; Zinc deficiency [PMID 18356318]; abacavir [PMID 31711903]; aflatoxin B1 [PMID 27153756]; aldicarb [PMID 32949729]; all-trans-retinoic acid [PMID 16604517, 21934132, 31600526, 31711903, 33167477, 34742744 and 1 more]; arsenite(3-) [PMID 23974009, 32406909]; atrazine [PMID 34146662, 34516295].
PAX6 is affected by benzo[a]pyrene [PMID 20106945, 21632981, 21871943, 27901495, 30659931]; bis(2-ethylhexyl) phthalate [PMID 32949729]; bisphenol A [PMID 17268083, 25051057, 25963729, 28597690, 30951980, 31400064 and 2 more]; bucladesine [PMID 31400064]; butanal [PMID 26079696]; cadmium atom [PMID 34373904]; carbaryl [PMID 32949729]; chlorpyrifos [PMID 28112198]; cyclosporin A [PMID 20106945, 25562108]; cytarabine [PMID 21198554]; dabigatran [PMID 31711903]; decabromodiphenyl ether [PMID 23640034, 28597690, 31326446]; deltamethrin [PMID 32949729]; dexamethasone [PMID 34742744]; diazinon [PMID 22964155]; dieldrin [PMID 32949729]; dioxygen [PMID 24236059]; dorsomorphin [PMID 27188386]; doxorubicin [PMID 16404146]; entinostat [PMID 26272509, 27188386]; folic acid [PMID 34742744]; heptachlor [PMID 32949729]; hexachlorocyclohexane [PMID 32949729]; hexachlorophene [PMID 32949729]; isotretinoin [PMID 31711903].
PAX6 is affected by lead(0) [PMID 24519525, 37386098, 37467947]; lipopolysaccharide [PMID 35811015]; mercury dibromide [PMID 26272509, 27188386]; methylmercury chloride [PMID 22555245, 23179753, 28001369]; methylmercury compound [PMID 31400064]; mono(2-ethylhexyl) phthalate [PMID 31711903]; nilotinib [PMID 31711903]; p-chloromercuribenzoic acid [PMID 26272509]; panobinostat [PMID 26272509, 27188386]; paraquat [PMID 30698896, 31400064]; perfluorooctanoic acid [PMID 27589886]; phenylmercury acetate [PMID 26272509, 27188386]; phenytoin [PMID 31711903]; potassium chromate [PMID 22714537]; propanal [PMID 26079696]; rotenone [PMID 32949729]; sodium arsenite [PMID 22714537, 28595984, 37682722]; tert-butyl hydroperoxide [PMID 15336504]; thalidomide [PMID 31711903]; trichostatin A [PMID 22723015, 24935251, 26272509, 27188386]; urethane [PMID 28818685]; valproic acid [PMID 22723015, 23179753, 24383497, 24849673, 24935251, 26272509 and 5 more].
PAX6 is in a complex with G3BP1.